Glucagon-like peptide 1 via GLP1R positively regulates insulin secretion (Human)
GO-CAM causal activity model. Organism: Homo sapiens.
Comment to reviewer: Scope: GLP-1(7-36) acting on GLP1R in the human pancreatic beta-cell, through Gs, adenylate cyclase, cAMP and PKA to K_ATP channel closure, membrane depolarisation and voltage-gated Ca2+ entry driving insulin secretion. Channel cascade: K_ATP indirectly negatively regulates T-type (CACNA1H) and L-type (CACNA1D) channels in parallel, via the membrane potential; both are upstream of P/Q-type (CACNA1A), which triggers exocytosis. The ordering follows the model proposed in the Discussion of PMID:18390794, where the channels are ordered by activation voltage, and is coded IC: no experiment measures the activity of one channel while manipulating another. T-type and L-type channel identities rest on qPCR of human islets (PMID:18390794, online appendix Table 1); the functional experiments used subtype-selective blockers. Not modelled: voltage-gated Na+ channels (NaV1.6/1.7), which contribute to the action potential upstroke; GIP and glucagon receptor input. Downstream steps were not tested with GLP-1 itself, and several edges are ISS from rodent orthologues.
Gene products: ABCC8, ADCY8, CACNA1A, CACNA1D, CACNA1H, GCG, GLP1R, GNAS, KCNJ11, PRKACA, RAP1A, RAPGEF4

Activities in causal order:
1. cAMP-dependent protein kinase activity, enabled by PRKACA [PMID 32630525]
   input: KCNJ11 [PMID 10469651]; ABCC8 [PMID 10469651, PMID 12198249]
   occurs in: cytoplasm (part of type B pancreatic cell) [GO_REF:0000024]
   part of: adenylate cyclase-activating G protein-coupled receptor signaling pathway (part of positive regulation of insulin secretion involved in cellular response to glucose stimulus) [GO_REF:0000024]
   small-molecule activator (+): 3',5'-cyclic AMP(1-)
   directly negatively regulates (-) step 4 (inward rectifier potassium channel complex inward rectifier potassium channel activity) [PMID 12198249]

2. guanyl-nucleotide exchange factor activity, enabled by RAPGEF4 [GO_REF:0000024]
   input: RAP1A [PMID 9856955]
   occurs in: plasma membrane (part of type B pancreatic cell) [GO_REF:0000024]
   part of: adenylate cyclase-activating G protein-coupled receptor signaling pathway (part of positive regulation of insulin secretion involved in cellular response to glucose stimulus) [GO_REF:0000024]
   small-molecule activator (+): 3',5'-cyclic AMP(1-)
   directly negatively regulates (-) step 4 (inward rectifier potassium channel complex inward rectifier potassium channel activity) [PMID 16613879, PMID 18202100]
   directly positively regulates (+) step 3 (RAP1A GTPase activity) [GO_REF:0000024]

3. GTPase activity, enabled by RAP1A [GO_REF:0000024]
   occurs in: plasma membrane (part of type B pancreatic cell) [PMID 23633676]
   part of: Rap protein signal transduction (part of positive regulation of insulin secretion involved in cellular response to glucose stimulus) [PMID 15995848, PMID 21840392]

4. inward rectifier potassium channel activity, enabled by inward rectifier potassium channel complex (made of ABCC8, KCNJ11) [PMID 34815345, PMID 41022322]
   occurs in: plasma membrane (part of type B pancreatic cell) [PMID 41022322]
   part of: negative regulation of membrane depolarization (part of regulation of insulin secretion involved in cellular response to glucose stimulus) [PMID 12198249]
   indirectly negatively regulates (-) step 6 (CACNA1H low voltage-gated calcium channel activity) [PMID 15988591, PMID 18390794]; step 5 (CACNA1D high voltage-gated calcium channel activity) [PMID 15988591, PMID 18390794, PMID 28116849]

5. high voltage-gated calcium channel activity, enabled by CACNA1D [PMID 18390794]
   occurs in: plasma membrane (part of type B pancreatic cell) [GO_REF:0000024]
   part of: membrane depolarization during action potential (part of positive regulation of insulin secretion involved in cellular response to glucose stimulus) [PMID 18390794]
   indirectly positively regulates (+) step 7 (CACNA1A high voltage-gated calcium channel activity) [PMID 18390794]

6. low voltage-gated calcium channel activity, enabled by CACNA1H [PMID 18390794]
   occurs in: plasma membrane (part of type B pancreatic cell) [PMID 27149520]
   part of: positive regulation of membrane depolarization (part of positive regulation of insulin secretion involved in cellular response to glucose stimulus) [PMID 18390794]
   indirectly positively regulates (+) step 7 (CACNA1A high voltage-gated calcium channel activity) [PMID 18390794]

7. high voltage-gated calcium channel activity, enabled by CACNA1A [PMID 26716990]
   occurs in: plasma membrane (part of type B pancreatic cell) [PMID 26716990]
   part of: positive regulation of calcium ion-dependent exocytosis (part of positive regulation of insulin secretion involved in cellular response to glucose stimulus) [PMID 18390794]

8. hormone activity, enabled by GCG [PMID 27315480, PMID 2890903]
   input: GLP1R [PMID 17395766]
   occurs in: extracellular region [PMID 2890903]
   part of: adenylate cyclase-activating G protein-coupled receptor signaling pathway (part of positive regulation of insulin secretion involved in cellular response to glucose stimulus) [PMID 17395766, PMID 27315480]
   directly positively regulates (+) step 9 (GLP1R glucagon-like peptide 1 receptor activity) [PMID 17395766, PMID 27315480]

9. glucagon-like peptide 1 receptor activity, enabled by GLP1R [PMID 17395766, PMID 27315480]
   input: GNAS [PMID 29466332]
   occurs in: plasma membrane (part of type B pancreatic cell) [PMID 27315480]
   part of: adenylate cyclase-activating G protein-coupled receptor signaling pathway (part of positive regulation of insulin secretion involved in cellular response to glucose stimulus) [PMID 17395766, PMID 27315480]
   directly positively regulates (+) step 10 (GNAS G protein activity) [PMID 29466332]

10. G protein activity, enabled by GNAS [PMID 10200251]
   input: ADCY8 [GO_REF:0000024]
   occurs in: cytoplasmic side of plasma membrane (part of type B pancreatic cell) [PMID 12135370]
   part of: adenylate cyclase-activating G protein-coupled receptor signaling pathway (part of positive regulation of insulin secretion involved in cellular response to glucose stimulus) [PMID 29466332]
   directly positively regulates (+) step 11 (ADCY8 adenylate cyclase activity) [PMID 10200251]

11. adenylate cyclase activity, enabled by ADCY8 [GO_REF:0000024]
   occurs in: plasma membrane (part of type B pancreatic cell) [GO_REF:0000024]
   output: 3',5'-cyclic AMP(1-) [GO_REF:0000024]
   part of: adenylate cyclase-activating G protein-coupled receptor signaling pathway (part of positive regulation of insulin secretion involved in cellular response to glucose stimulus) [GO_REF:0000024]